Organism: Homo sapiens

Subunits:
Integrin alpha-V (ITGAV, UniProt P06756). The alpha-V (ITGAV) integrins are receptors for vitronectin, cytotactin, fibronectin, fibrinogen, laminin, matrix metalloproteinase-2, osteopontin, osteomodulin, prothrombin, thrombospondin and vWF. They recognize the sequence R-G-D in a wide array of ligands. In case of HIV-1 infection, the interaction with extracellular viral Tat protein seems to enhance angiogenesis in Kaposi's sarcoma lesions.
Integrin beta-1 (ITGB1, UniProt P05556)

Enzyme or complex: ITGAV-ITGB1 complex